coiled-coil domain-containing protein 14
KEGG ortholog K16541
Symbol: CCDC14

## Functional classification
  KEGG Orthology (KO) > Brite Hierarchies > Protein families: genetic information processing > Chromosome and associated proteins
  Chromosome and associated proteins > Eukaryotic type > Centrosome formation proteins > Pericentriolar materials (PCM) > Other PCM proteins
  Chromosome and associated proteins > Eukaryotic type > Centrosome formation proteins > Centrosome duplication proteins > Other centrosome duplication proteins

## Genes in model organisms
  Homo sapiens (human): CCDC14
  Mus musculus (house mouse): Ccdc14
  Rattus norvegicus (rat): Ccdc14
  Danio rerio (zebrafish): ccdc14

## References
  Firat-Karalar EN et al. Proximity interactions among centrosome components identify regulators of centriole duplication. Curr Biol 24:664-70 (2014) doi:10.1016/j.cub.2014.01.067
